Selenocysteinyl-tRNA(Sec) biosynthesis in Francisella tularensis subsp. novicida (strain ATCC 15482 / CCUG 33449 / U112)

Class: Aminoacyl-tRNA biosynthesis

Sub-pathway: L-seryl-tRNA(Sec) from L-serine and tRNA(Sec)
Step 1 of 1: Serine--tRNA ligase, gene serS (FTN_0647), UniProt A0Q5M5, EC 6.1.1.11
  tRNA(Ser) + L-serine + ATP = L-seryl-tRNA(Ser) + AMP + diphosphate + H(+) [RHEA:12292]
  tRNA(Sec) + L-serine + ATP = L-seryl-tRNA(Sec) + AMP + diphosphate + H(+) [RHEA:42580]
  Location: Cytoplasm
  Function: Catalyzes the attachment of serine to tRNA(Ser). Is also able to aminoacylate tRNA(Sec) with serine, to form the misacylated tRNA L-seryl-tRNA(Sec), which will be further converted into selenocysteinyl-tRNA(Sec).
  Evidence for the pathway: by sequence model
